OptFlux repository model iCce806: Alanine and Aspartate Metabolism
Organism: an organism that the file does not name
13 reactions and 17 genes.

1. L alanine dehydrogenase reversible, EC 1.4.1.1
   L Alanine + H2O + NAD+ <=> H+ + Nicotinamide adenine dinucleotide reduced + Ammonium + Pyruvate  (cytosol)
   Genes: cce_0036

2. alanine_racemase, EC 5.1.1.1
   L Alanine <=> D Alanine  (cytosol)
   Genes: cce_3719

3. D alanine D alanine ligase reversible, EC 6.3.2.4
   2 D Alanine + ATP <=> ADP + D Alanyl D alanine + H+ + Phosphate  (cytosol)
   Genes: (cce_3118) or (cce_4735)

4. Alanyl tRNA synthetase, EC 6.1.1.7
   L Alanine + ATP + tRNAAla HOX => L Alanyl tRNAAla + AMP + Diphosphate  (cytosol)
   Genes: cce_1722

5. argininosuccinate_synthase, EC 6.3.4.5
   L Aspartate + ATP + L Citrulline => AMP + Nomega L Argininosuccinate + H+ + Diphosphate  (cytosol)
   Genes: cce_4370

6. aspartate semialdehyde dehydrogenase, EC 1.2.1.11
   L Aspartate 4 semialdehyde + NADP+ + Phosphate <=> 4 Phospho L aspartate + H+ + Nicotinamide adenine dinucleotide phosphate reduced  (cytosol)
   Genes: cce_0293

7. aspartate_kinase, EC 2.7.2.4
   L Aspartate + ATP <=> 4 Phospho L aspartate + ADP  (cytosol)
   Genes: cce_4512

8. asparagine synthase glutamine hydrolysing, EC 6.3.5.4
   L Aspartate + ATP + L Glutamine + H2O => AMP + L Asparagine + L Glutamate + H+ + Diphosphate  (cytosol)
   Genes: cce_4003

9. Asparaginyl tRNA synthetase, EC 6.1.1.22
   L Asparagine + ATP + tRNAAsn HOX => AMP + L Asparaginyl tRNAAsn + Diphosphate  (cytosol)
   Genes: cce_2282

10. aspartate_transaminase, EC 2.6.1.1
   2 Oxoglutarate + L Aspartate <=> L Glutamate + Oxaloacetate  (cytosol)
   Genes: (cce_1121) or (cce_2693)

11. aspartate 1 decarboxylase, EC 4.1.1.11
   L Aspartate + H+ => beta Alanine + CO2  (cytosol)
   Genes: cce_0940

12. Asparaginyl tRNA synthase glutamine hydrolysing, EC 6.3.5.6
   L Aspartyl tRNAAsn + ATP + L Glutamine + H2O => ADP + L Asparaginyl tRNAAsn + L Glutamate + H+ + Phosphate  (cytosol)
   Genes: cce_1674 and cce_0284 and cce_1710

13. Aspartyl tRNA synthetase, EC 6.1.1.12
   L Aspartate + ATP + tRNAAsp HOX => AMP + L Aspartyl tRNAAsp + Diphosphate  (cytosol)
   Genes: cce_4152